MNXR145377: L amino acid ligase Met Tyr

Reaction: ATP + L-methionine + L-tyrosine = ADP + Met Tyr + phosphate
Not balanced or not checked.
Compounds:
- ATP (MNXM3; chebi:30616), C10H12N5O13P3, charge -4, SMILES NC1=NC=NC2=C1N=CN2[C@@H]1O[C@H](COP(=O)([O-])OP(=O)([O-])OP(=O)([O-])[O-])[C@@H](O)[C@H]1O
- L-methionine (MNXM738804; chebi:57844), C5H11NO2S, charge 0, SMILES CSCC[C@H]([NH3+])C(=O)[O-]
- L-tyrosine (MNXM76; chebi:58315), C9H11NO3, charge 0, SMILES [NH3+][C@@H](CC1=CC=C(O)C=C1)C(=O)[O-]
- ADP (MNXM40333; chebi:456216), C10H12N5O10P2, charge -3, SMILES NC1=NC=NC2=C1N=CN2[C@@H]1O[C@H](COP(=O)([O-])OP(=O)([O-])[O-])[C@@H](O)[C@H]1O
- Met Tyr (MNXM732140; biggM:met_L_tyr__L)
- phosphate (MNXM9; chebi:43474), HO4P, charge -2, SMILES [H]OP(=O)([O-])[O-]

The same reaction in each source database:
- BiGG LAAL32 (L amino acid ligase Met Tyr): ADP C10H12N5O10P2 + H+ + Phosphate + Met Tyr C14H20N2O4S = ATP C10H12N5O13P3 + L-Methionine + L-Tyrosine
